# Lofemizole hydrochloride (USAN)
KEGG drug D04763

Properties:
* Formula: C10H9ClN2. HCl
* Exact mass: 228.0221
* Mol weight: 229.10

Efficacy:
* Analgesic, Anti-inflammatory, Antipyretic

Cross-references:
* CAS: 70169-80-1
* PubChem: 47206578
* LigandBox: D04763
